Reaction: trans,trans,cis-geranylgeranyl-diphosphate:isopentenyl-diphosphate geranylgeranylcistransferase
KEGG reaction R08748
Also called: geranylneryl-diphosphate:isopentenyl-diphosphate geranylnerylcistransferase

Equation
trans,trans,cis-Geranylgeranyl diphosphate + Isopentenyl diphosphate <=> di-trans,poly-cis-Pentaprenyl diphosphate + Diphosphate

Compounds
  Diphosphate (C00013, H4P2O7)
  Isopentenyl diphosphate (C00129, C5H12O7P2)
  trans,trans,cis-Geranylgeranyl diphosphate (C11356, C20H36O7P2)
  di-trans,poly-cis-Pentaprenyl diphosphate (C17435, C25H44O7P2)

Substrate-product pairs
  Isopentenyl diphosphate / di-trans,poly-cis-Pentaprenyl diphosphate (RC00279)

Enzymes
  (EC 2.5.1.-)
